ISG20: pathway-derived functional interactions
Reactome functional interaction network. Organism: Homo sapiens.

- ISG20 is acted on by [expression control] USF1.